dctB-ydbD
Bacillus subtilis 168, DBTBS 4.1

Genes
Genes Synonyms Direction Genome position Function COG ID
dctB ydbE - 496646..497698 COG1638G
ydbD
- 495740..496561 COG3546P

Operon evidence: Northern blotting (2.0 kb transcript)
Reference: Asai K, et al. (2000), Genbank AB001488

Promoters

Binding factor Regulation Location Absolute position Binding seq.(cis-element) Experimental evidence
SigB Promoter -41:+5 496582..496627 GTTTTTCGTTTATCTTTCTATCGATCGGAAATATAAAAAGAGATAA Price CW, et al. (2001): RACE-PCR DB

Terminator

Terminator sequence Absolute position Position from stop codon Free energy [kcal/mol] Downstream of
GACAAGCCCAAAACATGATGTTTTGGGCTTTGATTATGCCTTC
     >>>>>>>>>>   <<<<<<<<<<
495709..495731
9..31
-16.7
ydbD
